Chlormequat
Homo sapiens, Comparative Toxicogenomics Database, MeSH D002716

Chlormequat results in increased expression of protein:
- CYP7A1 (PMID 32194361)

Interactions in context:
- Chlormequat promotes the reaction [Tetrachlorodibenzodioxin results in increased activity of AHR protein] (PMID 25684042)
